Pathway figure: Proposed biosynthesis pathway for butyrolactones and aspulvinones
Paper: Application of An Efficient Gene Targeting System Linking Secondary Metabolites to Their Biosynthetic Genes in Aspergillus terreus. Chun-Jun Guo, et al. Org Lett. ;15(14):10.1021/ol401384v. PMC3833251, F4
